The Human Coronavirus ns12.9 Viroporin (ns12.9) Family (TC 1.A.49)

Transporter Classification Database family. Class 1: Channels/Pores; subclass 1.A: α-Type Channels. 3 transport systems.

1.A.49.1.1  Pore forming, ion conducting viroporin of 109 aas and 1 C-terminal TMS, ns12.9 (Zhang et al. 2015).
Example: ns12.9 of human coronavirus OC43
Substrates: ion
Protein: 5a (Q04853) - Non-structural protein of 12.9 kDa - Human coronavirus OC43 (HCoV-OC43)

1.A.49.1.2  The non-structural protein, ns12.7 viroporin, of 112 aas and 1 putative C-terminal TMS.
Example: ns12.7 of Murine coronavirus (Murine hepatitis virus)
Substrates: ion
Protein: 5a (P0C5A7) - Non-structural protein of 12.7 kDa - Murine coronavirus (strain A59) (MHV-A59) (Murine hepatitis virus)

1.A.49.1.3  Non-structural protein, ns5 viroporin, of 104 aas and possibly 1 TMS (based on similarity to 1.A.49.1.1 and 1.2.
Example: ns5 of β-coronavirus HKU2
Substrates: ion
Protein: YP_009113027 - YP_009113027.1 non-structural protein NS5 - Betacoronavirus HKU24